MNXR163556: jasmonate:L-amino-acid ligase

Reaction: diphosphate + AMP + Jasmonoyl-L-amino acid = an L-alpha-amino acid + ATP + jasmonate
Not balanced or not checked.
EC numbers: 6.3.2.52 (jasmonoyl--L-amino acid ligase)

The same reaction in each source database:
- KEGG R11950 (jasmonate:L-amino-acid ligase): ATP + (-)-Jasmonic acid + L-Amino acid <=> AMP + Diphosphate + Jasmonoyl-L-amino acid
